# HOXD4 (homeobox D4)

Organism: Homo sapiens
Source: CollecTRI2
Regulator class: DNA-binding transcription factor
Content: signed links from curated resources and from text mining of abstracts (ExTRI2); counts in brackets are statements of an increase or a decrease

Activated targets (5):
- HOXD9 (homeobox D9): GOA; PMID 1756725
- HOXB5 (homeobox B5): ExTRI2; PMID 10668976
- CCND1 (cyclin D1): ExTRI2; PMID 30588951
- MYC (MYC proto-oncogene, bHLH transcription factor): ExTRI2; PMID 30588951
- HOXB9 (homeobox B9): ExTRI2; PMID 10668976

Repressed targets (1):
- WNT3A (Wnt family member 3A): ExTRI2; PMID 20126390

Targets with no sign in the literature, given a positive sign by the database's default rules (4):
- IHH (Indian hedgehog signaling molecule): ExTRI2; PMID 20126390
- HOXD3 (homeobox D3): ExTRI2; PMID 1973141
- MMP8 (matrix metallopeptidase 8): ExTRI2; PMID 20126390
- FGFR3 (fibroblast growth factor receptor 3): ExTRI2; PMID 20126390
